# DTD2
Organism: Homo sapiens
Identifier: Q96FN9
Protein name: D-aminoacyl-tRNA deacylase 2

Regulation collected from pathway and interaction resources:
E2F4 (Transcription factor E2F4) regulates transcription of DTD2 [HTRIdb; PMID 17531812]

Intercellular roles and location: intracellular